Relations of Homo sapiens DDX11L2 in Comparative Toxicogenomics Database, through Pathway Commons

DDX11L2 is affected by Lactic Acid [PMID 30851411]; benzo[a]pyrene [PMID 27901495]; cisplatin [PMID 27392435]; nickel atom [PMID 23195993]; silicon dioxide [PMID 25895662]; valproic acid [PMID 29154799].